Text mining of the figure suggests these Homo sapiens genes: LAT, ORAI1, GAB2, BTK, STIM1, LYN, GRB2, SYK, MALT1

Caption: Model Depicting major molecules and events in mast cell activation. Antigen binding to IgE cross-links two FcεRI leading to Lyn phosphorylating the tyrosines in the ITAMs of the β and γ-subunits of the receptor. Syk kinase is recruited and activated by binding to the phosphorylated ITAM of the γ subunit; the activated Syk autophosphorylates and activates downstream signaling which includes phosphorylation of Btk, PI3K, the adaptors LAT1, LAT2, SLP-76 and PLCγ. Multimolecular complexes form on LAT which includes Gads, SLP76, PLCγ and Vav. The activated PLCγ hydrolyzes PI(4,5)P2 to form DAG and IP3. The IP3 activates the IP3-receptor on the ER releasing calcium, the calcium sensor STIM1 then interacts with the ORA1 membrane protein opening the CRAC channels allowing the increase in intracellular calcium. DAG activates PKC and also interacts with calmodulin to activate calcineurin leading to NFAT translocation into the nucleus. The activation of GTPases lead to MAP kinase activation. These pathways lead to degranulation, release of leukotrienes and cytokine synthesis.
Paper: Mast Cell Signaling: the Role of Protein Tyrosine Kinase Syk, its Activation and Screening methods for New Pathway Participants. Reuben P. Siraganian, et al. FEBS Lett. ;584(24):4933-4940. PMC2998559, Fig 1
Pathway figure: Model Depicting major molecules and events in mast cell activation
